S-adenosyl-L-methionine biosynthesis in Musa acuminata (Banana) (Musa cavendishii)

Class: Amino-acid biosynthesis

Sub-pathway: S-adenosyl-L-methionine from L-methionine
Step 1 of 1: S-adenosylmethionine synthase, gene METK, UniProt O22338, EC 2.5.1.6
  L-methionine + ATP + H2O = S-adenosyl-L-methionine + phosphate + diphosphate [RHEA:21080]
  Cofactors: Mn(2+), Mg(2+), Co(2+), K(+)
  Location: Cytoplasm
  Evidence for the pathway: by similarity
